GKK1032A2 biosynthetic gene cluster (FunBGCs FBGC00176)

Organism: Penicillium citrinum DSM 1997
Core enzymes: PKS-NRPS

Genes, in cluster order
- gkaA (QXF14613.1; 3977 aa, -): polyketide synthase-nonribosomal peptide synthetase GkaA
- gkaC (QXF14612.1; 361 aa, -): trans-acting enoylreductase GkaC
- gkaB (QXF14611.1; 441 aa, +): Diels-Alderase GkaB
- gkaX (QXF14609.1; 161 aa, -): hypothetical protein GkaX
- gkaZ (QXF14610.1; 128 aa, +): hypothetical protein GkaZ
- gkaF (QXF14607.1; 492 aa, -): transcriptional factor GkaF
- gkaD (QXF14608.1; 584 aa, +): major facilitator superfamily transporter GkaD
- gkaG (QXF14606.1; 427 aa, +): alpha/beta hydrolase GkaG

References: PMID 33834778, doi:10.1021/jacs.1c00098